CAV1: pathway-derived functional interactions
Reactome functional interaction network. Organism: Homo sapiens.

- CAV1 acts on [activation, same complex] FZD5, LRP6, WNT3A.
- CAV1 acts on [activation] PLIN1, PRKACA, PRKACB, PRKACG, RIPK1, SMAD1, SMAD5, SMAD9, TNF, TNFRSF1A, TRADD, TRAF2.
- CAV1 acts on [catalysis, same complex, shared input] DNM2, NOS3, WASL.
- CAV1 acts on [catalysis, same complex] FYN.
- CAV1 acts on and is inhibited (-) by [activation, inhibition] PPP1CA.
- CAV1 is acted on by [activation, same complex, same reaction] CALM3.
- CAV1 is acted on by [activation] EGF, EGFR, INS, INSR, IRS1, PTPN1, SRC.
- CAV1 is acted on by [catalysis, same complex, shared input] HSP90AA1, NOSTRIN.
- CAV1 is acted on by [expression control] EP300, FOS, RAD21, SP1, TP53.
- CAV1 is functionally linked, without direction, to [same complex, shared input] BSG, CDC42, COL10A1, COL11A1, COL11A2, COL12A1, COL13A1, COL14A1, COL15A1, COL16A1, COL17A1, COL1A1, COL1A2, COL20A1, COL27A1, COL2A1, COL3A1, COL4A1, COL4A2, COL4A3, COL4A4, COL4A5, COL4A6, COL5A1, COL5A2, COL5A3, COL6A1, COL6A2, COL6A3, COL8A1, COL8A2, COL9A1, COL9A2, COL9A3, DMBT1, ESR1, FN1, ITGA1, ITGA10, ITGA11, ITGA2, ITGA2B, ITGA3, ITGA4, ITGA5, ITGA6, ITGA7, ITGA8, ITGA9, ITGAD, ITGAE, ITGAL, ITGAM, ITGAV, ITGAX, ITGB1, ITGB2, ITGB4, ITGB5, ITGB6, ITGB7, ITGB8, ITGBL1, LAMA1, LAMA2, LAMA3, LAMA4, LAMA5, LAMB1, LAMB2, LAMB3, LAMB4, LAMC1, LAMC2, LAMC3, NTN4, PDGFRA, RAC1, SMAD7, SMURF1, SMURF2.
- CAV1 is functionally linked, without direction, to [same complex] AXIN1, GSK3B.
- CAV1 is functionally linked, without direction, to [shared input] PML, SMAD2, SMAD3, ZFYVE9.
- CAV1 is inhibited by (-) [inhibition, same complex, shared input] ACVRL1, ENG, TGFB1, TGFBR1, TGFBR2.
- CAV1 is inhibited by (-) [inhibition] FKBP1A.